Reaction: beta-D-glucuronate (MNXM728682) + Alcohol (MNXM730847) = alpha-D-Glucuronoside (MNXM740662) + H2O (WATER)
Not balanced or not checked.
Compounds:
- beta-D-glucuronate (MNXM728682; chebi:85313), C6H9O7, charge -1, SMILES O=C([O-])[C@H]1O[C@@H](O)[C@H](O)[C@@H](O)[C@@H]1O
- Alcohol (MNXM730847; seedM:cpd00057), HO*, charge 0, SMILES [*]O[H]
- alpha-D-Glucuronoside (MNXM740662; seedM:cpd03806), C6H8O7*, charge -1, SMILES [*]O[C@H]1O[C@H](C(=O)[O-])[C@@H](O)[C@H](O)[C@H]1O
- H2O (WATER; mnx:WATER), H2O, charge 0, SMILES [H]O[H]

The same reaction in each source database:
- ModelSEED: H2O + alpha-D-Glucuronoside = Alcohol + beta-D-Glucuronic acid

Names: alpha-D-Glucosiduronate glucuronohydrolase; R01480; alpha-glucuronidase
EC numbers: 3.2.1.139 (alpha-glucuronidase)
Source identifiers: ModelSEED rxn15211
MetaNetX MNXR173212
